Pathway figure: De Novo RNA Sequencing and Transcriptome Analysis of Monascus purpureus and Analysis of Key Genes Involved in Monacolin K Biosynthesis
Paper: De Novo RNA Sequencing and Transcriptome Analysis of Monascus purpureus and Analysis of Key Genes Involved in Monacolin K Biosynthesis. Chan Zhang, et al. PLoS One. 2017;12(1):e0170149. PMC5256959, F10

Caption: The red rectangles indicate up-regulated genes including mokE and mokC genes.
